Candidate Homo sapiens genes, from OCR of the figure and alias matching: CTNNB1, CHD1, CDH1

Caption: MiR-9 overexpression activated mitogen-activated protein kinase/extracellular signal-reduced kinase (MAPK/ERK) and Wnt/β-catenin signaling pathway. On the one hand, in the Wnt/β-catenin signaling system, the abnormally activated Wnt gene in tumor tissue can reduce the phosphorylation degradation of β-catenin. The accumulating β-catenin may then attach to CDH1 to create a complex, which may aid tumor cell invasion and metastasis. On the other hand, the overexpression of miR-9 can significantly promote the expression of ERK protein and then activate MAPK/ERK signaling pathway, to stimulate the proliferation of SS cells and inhibit apoptosis.
Paper: miRNAs as Biomarkers and Possible Therapeutic Strategies in Synovial Sarcoma. Shaowei Jiang, et al. Front Pharmacol. 2022;13:881007. PMC9394702, F3
Pathway figure: miRNAs as Biomarkers and Possible Therapeutic Strategies in Synovial Sarcoma
